Pathway figure: Comparative transcriptomic analysis of the genes involved in the diosgenin biosynthetic pathway
Paper: TfWRKY40 positively regulates diosgenin biosynthesis in Trigonella foenum-graecum L. Chuanjia Xu, et al. Front Plant Sci. 2025;16(NA). PMC12504280, F5
Text mining of the figure suggests these Homo sapiens genes: SSR2, MVK, MVD

Caption: Comparative transcriptomic analysis of the genes involved in the diosgenin biosynthetic pathway. Heat maps display the expression profiles of diosgenin synthesis-related genes or transcript variants in OE-empty, TfWRKY40-OE, RNAi-empty, and TfWRKY40-RNAi T. foenum-graecum hairy roots. Gene expression levels (in FPKM) were log2-transformed after adding a pseudocount of 1 (log2(FPKM+1)) to stabilize variance and account for zero values. The data were then standardized as z-scores (mean-centered and scaled by standard deviation per gene) and visualized using a color gradient (pale green: low expression; red: high expression). Statistically significant differences compared to the corresponding control (OE-empty or RNAi-empty) are indicated by asterisks on the heatmap blocks: P< 0.05 (*) and P< 0.01 (**). Heat maps were generated using GraphPad Prism (version 9.4.1). Source data are provided in Supplementary Table S2, and the sequences for all the analyzed genes or transcripts are available in Supplementary Table S3. ACAT, Acetyl-CoA acetyltransferase; HMGS, hydroxymethylglutaryl-CoA synthase; HMGR, 3-hydroxy-3-methylglutaryl-coenzyme A (CoA); MVK, mevalonate kinase; PMK, phosphomevalonate kinase; MVD, mevalonate dipyrophosphate decarboxylase; FPS, farnesyl pyrophosphate synthase; SQS, squalene synthase; SQE, squalene epoxidase; CAS, cycloartenol synthase; SSR2, sterol side chain reductase 2; SMO, C4-sterol methyl oxidase; CPI, cyclopropylsterol isomerase; C14-R, sterol C-14 reductase; 8,7-SI, sterol 8,7 isomerase; C5-SD2, sterol C-5(6) desaturase 2; 7-DR2, 7-dehydrocholesterol reductase 2; HMG-CoA, 3-Hydroxy-3-methylglutaryl-CoA; MVA, mevalonate; IPP, isopentenyl pyrophosphate; DMAPP, dimethylallyl pyrophosphate; FPP, farnesyl pyrophosphate
